Automatic matches of the figure's words to Homo sapiens gene names (unchecked): SOX3, SRY, DKK1, PTGDR, FGF9, RSPO1, SOX9, SF1, SOX8, CTNNB1, DMRT1, ESR1, ESR2, AMHR2

Caption: Schematic representation of main interactions within the regulatory network. In gonadal fate determination of mammals, Sry initiates activation of the male pathway (blue) through up‐regulation of Sox9. Dmrt1 is not only important for keeping the male pathway on but also in suppressing the two female networks (red). These two female networks involve Foxl2 as well as the Wnt/β‐catenin signaling pathways. Maintenance of gonadal identity in the differentiated gonads is a result of the cross‐inhibition activities of Dmrt1 and Foxl2. A critical equilibrium between these conflicting pathways underlies the bipotentiality of the gonadal somatic cells. Tipping the balance into one direction or the other will regulate the gonadal fate as a consequence of the activation of the male or female pathways. Solid lines define negative regulations. Dashed lines designate positive regulations. Beside the Sry ancestor Sox3 and Dmrt1, other genes (pink) can become the master sex‐determining genes by similarly impacting on the seesaw between the male and female programme.
Paper: Plasticity of gene‐regulatory networks controlling sex determination: of masters, slaves, usual suspects, newcomers, and usurpators. Amaury Herpin, et al. EMBO Rep. 2015 Oct;16(10):1260-1274. PMC4766460, F2
Pathway figure: Plasticity of gene‐regulatory networks controlling sex determination: of masters, slaves, usual suspects, newcomers, and usurpators
